HIR complex
Organism: Saccharomyces cerevisiae S288C
Source: CYC2008 curated catalogue

Subunits:
1. HIR1
2. HIR2
3. HIR3
4. HPC2

Method: Affinity Capture-MS
References: PMID 16303565